Bitter taste receptor T2R38 innate immune signaling pathway in sinonasal ciliated epithelial cells
New insights into upper airway innate immunity. Benjamin M. Hariri, et al. Am J Rhinol Allergy. 2016 Sep-Oct;30(5):319-323. PMC5013235, F2

Bitter taste receptor T2R38 innate immune signaling pathway in sinonasal ciliated epithelial cells. Gram-negative bacteria secrete acyl-homoserine lactone quorum sensing molecules (AHL) as a form of microbial communication. These bitter compounds bind to the bitter taste receptor T2R38, expressed in sinonasal ciliated epithelial cells, which activates a biochemical cascade and leads to a calcium (Ca2+) signal that mediates nitric oxide synthase (NOS) dependent nitric oxide (NO) production. NO upregulates ciliary beating, enhances mucociliary clearance of trapped pathogens, and directly kills bacteria after diffusing into the airway surface liquid.

Possible Homo sapiens genes, matched automatically to the figure's text: NOS2, NOS1, NOS3
